Olfr698 (MGI:MGI:3030532)
Organism: Mus musculus
Type: Gene Ontology causal activity model

Annotated activities:
- Or2ag16 acts causally upstream of or within sensory perception of smell [sequence alignment: PMID 14611657]
- Or2ag16 acts causally upstream of or within G protein-coupled receptor signaling pathway [sequence alignment: PMID 14611657]
- Or2ag16 has olfactory receptor activity [sequence alignment: PMID 14611657]
Other statements:
- Or2ag16 (located in membrane) [sequence alignment: PMID 14611657]